UMP biosynthesis via de novo pathway in Legionella pneumophila (strain Paris)

Class: Pyrimidine metabolism

Sub-pathway: (S)-dihydroorotate from bicarbonate
Step 2 of 3: Aspartate carbamoyltransferase catalytic subunit, gene pyrB (lpp0638), UniProt Q5X7G7, EC 2.1.3.2
  carbamoyl phosphate + L-aspartate = N-carbamoyl-L-aspartate + phosphate + H(+) [RHEA:20013]
  Function: Catalyzes the condensation of carbamoyl phosphate and aspartate to form carbamoyl aspartate and inorganic phosphate, the committed step in the de novo pyrimidine nucleotide biosynthesis pathway.
  Evidence for the pathway: by sequence model

Sub-pathway: orotate from (S)-dihydroorotate (quinone route)
Step 1 of 1: Dihydroorotate dehydrogenase (quinone), gene pyrD (lpp1784), UniProt Q5X496, EC 1.3.5.2
  (S)-dihydroorotate + a quinone = orotate + a quinol [RHEA:30187]
  Cofactors: FMN
  Location: Cell membrane; Peripheral membrane protein
  Function: Catalyzes the conversion of dihydroorotate to orotate with quinone as electron acceptor.
  Evidence for the pathway: by sequence model

Sub-pathway: UMP from orotate
Step 1 of 2: Orotate phosphoribosyltransferase, gene pyrE (lpp1206), UniProt Q5X5W4, EC 2.4.2.10
  orotidine 5'-phosphate + diphosphate = orotate + 5-phospho-alpha-D-ribose 1-diphosphate [RHEA:10380]
  Cofactors: Mg(2+)
  Evidence for the pathway: by sequence model
Step 2 of 2: Orotidine 5'-phosphate decarboxylase, gene pyrF (lpp1380), UniProt Q5X5E0, EC 4.1.1.23
  orotidine 5'-phosphate + H(+) = UMP + CO2 [RHEA:11596]
  Function: Catalyzes the decarboxylation of orotidine 5'-monophosphate (OMP) to uridine 5'-monophosphate (UMP).
  Evidence for the pathway: by sequence model
